# T22G5.1, Protein T22G5.1 (Caenorhabditis elegans)

Lipid-related gene in the LIPID MAPS Proteome Database (LMP008291). Gene ID 179882. UniProt O02322.

Synonyms: CELE_T22G5.1
GO function: glycerophosphodiester phosphodiesterase activity (IEA)
GO process: glycerol metabolic process (IEA); lipid metabolic process (IEA)
Domains: Glycerophosphoryl diester phosphodiesterase; PLC-like phosphodiesterase, TIM beta/alpha-barrel domain